Left side:
- ubiquinone-10 [coenzyme Q10]: CHEBI:46245; formula C59H90O4, charge 0; SMILES COC1=C(OC)C(=O)C(C/C=C(\C)CC/C=C(\C)CC/C=C(\C)CC/C=C(\C)CC/C=C(\C)CC/C=C(\C)CC/C=C(\C)CC/C=C(\C)CC/C=C(\C)CCC=C(C)C)=C(C)C1=O
- NADPH [NADPH(4−)]: CHEBI:57783; formula C21H26N7O17P3, charge -4; SMILES NC(=O)C1=CN([C@@H]2O[C@H](COP(=O)([O-])OP(=O)([O-])OC[C@H]3O[C@@H](n4cnc5c(N)ncnc54)[C@H](OP(=O)([O-])[O-])[C@@H]3O)[C@@H](O)[C@H]2O)C=CC1
- H(+) [hydron]: CHEBI:15378; formula H, charge 1; SMILES [H+]
Right side:
- ubiquinol-10: CHEBI:64183; formula C59H92O4, charge 0; SMILES COc1c(O)c(C)c(C/C=C(\C)CC/C=C(\C)CC/C=C(\C)CC/C=C(\C)CC/C=C(\C)CC/C=C(\C)CC/C=C(\C)CC/C=C(\C)CC/C=C(\C)CCC=C(C)C)c(O)c1OC
- NADP(+) [NADP(3−)]: CHEBI:58349; formula C21H25N7O17P3, charge -3; SMILES NC(=O)c1ccc[n+]([C@@H]2O[C@H](COP(=O)([O-])OP(=O)([O-])OC[C@H]3O[C@@H](n4cnc5c(N)ncnc54)[C@H](OP(=O)([O-])[O-])[C@@H]3O)[C@@H](O)[C@H]2O)c1
Reaction SMILES (left to right): COC1=C(OC)C(=O)C(C/C=C(\C)CC/C=C(\C)CC/C=C(\C)CC/C=C(\C)CC/C=C(\C)CC/C=C(\C)CC/C=C(\C)CC/C=C(\C)CC/C=C(\C)CCC=C(C)C)=C(C)C1=O.NC(=O)C1=CN([C@@H]2O[C@H](COP(=O)([O-])OP(=O)([O-])OC[C@H]3O[C@@H](N4C=NC5=C4N=CN=C5N)[C@H](OP(=O)([O-])[O-])[C@@H]3O)[C@@H](O)[C@H]2O)C=CC1.[H+]>>COC1=C(O)C(C)=C(C/C=C(\C)CC/C=C(\C)CC/C=C(\C)CC/C=C(\C)CC/C=C(\C)CC/C=C(\C)CC/C=C(\C)CC/C=C(\C)CC/C=C(\C)CCC=C(C)C)C(O)=C1OC.NC(=O)C1=CC=C[N+]([C@@H]2O[C@H](COP(=O)([O-])OP(=O)([O-])OC[C@H]3O[C@@H](N4C=NC5=C4N=CN=C5N)[C@H](OP(=O)([O-])[O-])[C@@H]3O)[C@@H](O)[C@H]2O)=C1
Status: approved, chemically balanced.

Enzymes curated in Swiss-Prot (7 proteins, 7 organisms):
- Gallus gallus (Chicken): AIFM2, Ferroptosis suppressor protein 1 (E1BR24; physiological direction left-to-right; experimental; PMID:37739943)
- Bos taurus (Bovine): AIFM2, Ferroptosis suppressor protein 1 (A5PJM4; physiological direction left-to-right; by similarity)
- Homo sapiens (Human): AIFM2, Ferroptosis suppressor protein 1 (Q9BRQ8; physiological direction left-to-right; curator inference; PMID:37739993, PMID:39160155)
- Mus musculus (Mouse): Aifm2, Ferroptosis suppressor protein 1 (Q8BUE4; physiological direction left-to-right; by similarity)
- Taeniopygia guttata (Zebra finch) (Poephila guttata): AIFM2, Ferroptosis suppressor protein 1 (B5FXE5; physiological direction left-to-right; by similarity)
- Xenopus laevis (African clawed frog): aifm2, Ferroptosis suppressor protein 1 (Q6GLW8; physiological direction left-to-right; by similarity)
- Xenopus tropicalis (Western clawed frog) (Silurana tropicalis): aifm2, Ferroptosis suppressor protein 1 (B4F6I3; physiological direction left-to-right; by similarity)

Literature: PMID:31634899, PMID:31634900

These participants make up RHEA:61980: ubiquinone-10 + NADPH + H(+) = ubiquinol-10 + NADP(+)
Gene Ontology function: GO:0008753 NADPH dehydrogenase (quinone) activity
Specific form of: a quinone + NADPH + H(+) = a quinol + NADP(+) (RHEA:46164)
